Curated chemical-gene interactions, Comparative Toxicogenomics Database
Organism: Homo sapiens

The compound results in increased phosphorylation of protein:
- ATF2, MAPK1, MAPK3 (PMID 22288910)
- MAPK8, MAPK9 (PMID 23836369)

The compound results in increased expression of protein:
- CYBA, PTGS2 (PMID 22288910)

The compound results in increased activity of protein:
- CASP3 (PMID 23836369)

The compound results in decreased expression of mRNA:
- OGG1 (PMID 16112689)

The compound results in decreased expression of protein:
- OGG1 (PMID 16112689)

The compound results in increased expression of mRNA:
- PTGS2 (PMID 22288910)

Interactions in context:
- the compound inhibits the reaction [Metribolone results in increased activity of AR protein] (PMID 18324785)
- the compound results in increased expression of and results in increased phosphorylation of ATF2 protein (PMID 23836369)
- acetovanillone inhibits the reaction [the compound results in increased phosphorylation of ATF2 protein] (PMID 22288910)
- Acetylcysteine inhibits the reaction [the compound results in increased phosphorylation of ATF2 protein] (PMID 22288910)
- pyrazolanthrone inhibits the reaction [the compound results in increased expression of and results in increased phosphorylation of ATF2 protein] (PMID 23836369)
- U 0126 inhibits the reaction [the compound results in increased expression of and results in increased phosphorylation of ATF2 protein] (PMID 23836369)
- U 0126 inhibits the reaction [the compound results in increased phosphorylation of ATF2 protein] (PMID 22288910)
- Acetylcysteine inhibits the reaction [the compound results in increased activity of CASP3 protein] (PMID 23836369)
- pyrazolanthrone inhibits the reaction [the compound results in increased activity of CASP3 protein] (PMID 23836369)
- CYBA mutant form inhibits the reaction [the compound results in increased expression of PTGS2 protein] (PMID 22288910)
- the compound results in increased expression of and results in increased phosphorylation of JUN protein (PMID 23836369)
- the compound results in increased phosphorylation of and results in increased expression of JUN protein (PMID 22288910)
- acetovanillone inhibits the reaction [the compound results in increased phosphorylation of and results in increased expression of JUN protein] (PMID 22288910)
- Acetylcysteine inhibits the reaction [the compound results in increased phosphorylation of and results in increased expression of JUN protein] (PMID 22288910)
- JUN mutant form inhibits the reaction [the compound results in increased expression of PTGS2 protein] (PMID 22288910)
- pyrazolanthrone inhibits the reaction [the compound results in increased expression of and results in increased phosphorylation of JUN protein] (PMID 23836369)
- [U 0126 co-treated with pyrazolanthrone] inhibits the reaction [the compound results in increased phosphorylation of and results in increased expression of JUN protein] (PMID 22288910)
- U 0126 inhibits the reaction [the compound results in increased expression of and results in increased phosphorylation of JUN protein] (PMID 23836369)
- MAP2K1 protein promotes the reaction [the compound results in increased expression of PTGS2 protein] (PMID 22288910)
- acetovanillone inhibits the reaction [the compound results in increased phosphorylation of MAPK1 protein] (PMID 22288910)
- Acetylcysteine inhibits the reaction [the compound results in increased phosphorylation of MAPK1 protein] (PMID 22288910, 23836369)
- U 0126 inhibits the reaction [the compound results in increased phosphorylation of MAPK1 protein] (PMID 22288910)
- acetovanillone inhibits the reaction [the compound results in increased phosphorylation of MAPK3 protein] (PMID 22288910)
- Acetylcysteine inhibits the reaction [the compound results in increased phosphorylation of MAPK3 protein] (PMID 22288910, 23836369)
- U 0126 inhibits the reaction [the compound results in increased phosphorylation of MAPK3 protein] (PMID 22288910)
- Acetylcysteine inhibits the reaction [the compound results in increased phosphorylation of MAPK8 protein] (PMID 23836369)
- Acetylcysteine inhibits the reaction [the compound results in increased phosphorylation of MAPK9 protein] (PMID 23836369)
- acetovanillone inhibits the reaction [the compound results in increased expression of PTGS2 protein] (PMID 22288910)
- Acetylcysteine inhibits the reaction [the compound results in increased expression of PTGS2 protein] (PMID 22288910)
- diphenyleneiodonium inhibits the reaction [the compound results in increased expression of PTGS2 protein] (PMID 22288910)
- pyrazolanthrone promotes the reaction [U 0126 inhibits the reaction [the compound results in increased expression of PTGS2 protein]] (PMID 22288910)
- tanshinone inhibits the reaction [the compound results in increased expression of PTGS2 protein] (PMID 22288910)
- U 0126 inhibits the reaction [the compound results in increased expression of PTGS2 protein] (PMID 22288910)

Effects on cell and tissue processes:
- the compound results in increased positive regulation of apoptotic process, in Hep G2 Cells (PMID 23836369)
- Acetylcysteine inhibits the reaction [the compound results in increased positive regulation of apoptotic process], in Hep G2 Cells (PMID 23836369)
- pyrazolanthrone inhibits the reaction [the compound results in increased positive regulation of apoptotic process], in Hep G2 Cells (PMID 23836369)
- U 0126 inhibits the reaction [the compound results in increased positive regulation of apoptotic process], in Hep G2 Cells (PMID 23836369)

Compound: 2-aminodiphenyl (MeSH C014970)
